Organism: Homo sapiens

Regulation collected from pathway and interaction resources:
MYC (Myc proto-oncogene protein) inhibits [this gene product] [SPIKE; PMID 17093053]
AR (Androgen receptor) regulates transcription of [this gene product] [HTRIdb; PMID 20610535]
FOXP3 (Forkhead box protein P3) regulates transcription of [this gene product] [HTRIdb; PMID 20554955]
STAT6 (Signal transducer and activator of transcription 6) regulates transcription of [this gene product] [PAZAR; PMID 21828071]
hsa-miR-145 targets the mRNA of [this gene product] [miRTarBase; PMID 21360565]
Binding partners, no direction known: CELSR3 [HPRD, SPIKE; PMID 12421765]

Intercellular roles and location: intracellular, plasma membrane

Target: SWAP70
Identifier: Q9UH65
Protein name: Switch-associated protein 70